AKAP9-PDE4D-PRKACA complex
Homo sapiens, CORUM

PKA-PDE4D3-AKAP9 complex may generate spatial compartmentalization of cyclic adenosine monophosphate (cAMP) signaling at the centrosome via PKA and PDE4D3 anchoring to AKAP9 (PMID: 22908311).

Synonyms: AKAP9-PDE4D3-PKA complex
Functions: 3',5'-cyclic-AMP phosphodiesterase activity; cAMP-dependent protein kinase activity; centrosome; regulation of cAMP-mediated signaling
Drugs: Apremilast is the only approved oral PDE-4 inhibitor for the treatment of psoriasis (PMID: 33763335).
Cell line: SH-SY5Y cells
Purification: coimmunoprecipitation; fluorescent resonance energy transfer; molecular sieving
Reference: PMID 22908311

Subunits (3):
- PRKACA (protein kinase cAMP-activated catalytic subunit alpha): cAMP-dependent protein kinase catalytic subunit alpha
- AKAP9 (A-kinase anchoring protein 9): A-kinase anchor protein 9
- PDE4D (phosphodiesterase 4D): 3',5'-cyclic-AMP phosphodiesterase 4D
